OSBPL6 (oxysterol binding protein-like 6)
Signalling relations curated in SPIKE. Organism: Homo sapiens.

- Upstream: ATM regulates (effect not stated) OSBPL6 by phosphorylation [Matsuoka 2007, PMID 17525332]